Tent2 (MGI:MGI:2140950)
GO-CAM causal activity model. Organism: Mus musculus.

Annotated activities:
- Tent2 acts causally upstream of or within hematopoietic progenitor cell differentiation [PMID 24029230]
- Tent2 has protein binding; input Cpsf1 [PMID 17927953]
- Tent2 has protein binding; input Pabpc1 [PMID 17927953]
- Tent2 has protein binding; input Cpeb1 [PMID 17927953]
- Tent2 has protein binding; input Cpeb2 [PMID 17927953]
Other statements:
- Tent2 (located in nucleus (part of liver)) [PMID 17927953]